Organism: Bos taurus
Type: enzyme
EC: 2.5.1.58, 2.5.1.59
General function: Translation, ribosomal structure and biogenesis
Specific function: Essential subunit of both the farnesyltransferase and the geranylgeranyltransferase complex. Contributes to the transfer of a farnesyl or geranylgeranyl moiety from farnesyl or geranylgeranyl diphosphate to a cysteine at the fourth position from the C-terminus of several proteins having the C-terminal sequence Cys-aliphatic-aliphatic-X. May positively regulate neuromuscular junction development downstream of MUSK via its function in RAC1 prenylation and activation (By similarity).

Associated metabolites
Farnesyl pyrophosphate

Protein: Protein farnesyltransferase/geranylgeranyltransferase type-1 subunit alpha (gene FNTA, UniProt P29702, BMDBP00940)